Organism: Homo sapiens
EC: 3.4.22.53
Location: Cytoplasm; Golgi apparatus
General function: Involved in calcium-dependent cysteine-type endopeptidase activity
Specific function: Calcium-regulated non-lysosomal thiol-protease. Involved in membrane trafficking in the gastric surface mucus cells (pit cells) and may involve the membrane trafficking of mucus cells via interactions with coat protein. Proteolytically cleaves the beta- subunit of coatomer complex
Domains: Calpain_III (PF01067), Peptidase_C2 (PF00648)

Associated metabolites
Calcium

Gene Ontology
Component: intracellular; cell part
Function: cation binding; calcium-dependent cysteine-type endopeptidase activity; cysteine-type endopeptidase activity; endopeptidase activity; peptidase activity, acting on l-amino acid peptides; peptidase activity; calcium ion binding; hydrolase activity; catalytic activity; binding; metal ion binding; ion binding
Process: macromolecule metabolic process; metabolic process; protein metabolic process; proteolysis

References
PMID 15489334, PMID 16710414, PMID 11523006

Protein: Calpain-8 (gene CAPN8, UniProt A6NHC0, HMDBP07548, locus 1q41); also called New calpain 2, Stomach-specific M-type calpain, nCL-2